Regulon: IscR regulon
Species: Shewanella sediminis HAW-EB3
Database: RegPrecise 3
Biological process: Iron-sulfur cluster biogenesis
Effector: Iron-sulfur cluster redox state
Regulator family: Rrf2
Regulator locus tag: Ssed_2872
Regulog: IscR - Shewanellaceae
Regulator type: Transcription factor
Regulation mode: repressor
Size: 11 genes in 5 operons
Method: comparative genomics reconstruction; positions are relative to the first gene's start codon

Regulated operons:
- erpA. Site: TTACTTGAACAAAATGGTCAGGTAT at -64 (score 5.5). Genes: erpA (Ssed_1095): ErpA, essential respiratory protein A / probable iron binding protein from the HesB_IscA_SufA family.
- nfuA. Site: AATCCATACTAAAACACTCAAGCAT at -47 (score 4.3). Genes: nfuA (Ssed_0179): NfuA Fe-S protein maturation.
- dnrN. Site: ATTCCTGAGCAATTTAGTCAAGTTT at -98 (score 5.6). Genes: dnrN (Ssed_4124): Nitric oxide-dependent regulator DnrN or NorA.
- iscR-iscS-iscU-iscA-hscB-hscA-fdx. Sites: ATACCCCACCAAAGTGGCAGGGTAT at -161 (score 4.5); ATACTTGACTAAAATAGTCGGGTAT at -63 (score 6.4). Genes: iscR (Ssed_2872): Iron-sulfur cluster regulator IscR; iscS (Ssed_2871): Cysteine desulfurase (EC 2.8.1.7), IscS subfamily; iscU (Ssed_2870): Iron-sulfur cluster assembly scaffold protein IscU; iscA (Ssed_2869): Iron binding protein IscA for iron-sulfur cluster assembly; hscB (Ssed_2868): Chaperone protein HscB; hscA (Ssed_2867): Chaperone protein HscA; fdx (Ssed_2866): ferredoxin, 2Fe-2S type, ISC system.
- ygbA. Site: GTACCTTAGTAATTTACTAGGGTAT at -125 (score 5.4). Genes: ygbA (Ssed_4199): hypothetical protein involved in nitrosative stress.
